PKMYT1 (protein kinase, membrane associated tyrosine/threonine 1)
Homo sapiens, iPTMnet

Substrates (phosphorylation sites) (1):
- CDK1 (cyclin dependent kinase 1): T14 (HPRD); Y15 (HPRD); T14 (SIGNOR); Y15 (SIGNOR); T14 (UniProt); Y15 (UniProt); PMID 18452278, 18669648, 18691976, 19413330, 19415658, 19651622, 19901323, 20068230, 20068231, 9001210, 9268380, 16497976 and 3 more
